Enzyme: 2-amino-5-formylamino-6-ribosylaminopyrimidin-4(3H)-one 5'-monophosphate deformylase
EC 3.5.1.102
Class: Hydrolases > Acting on carbon-nitrogen bonds, other than peptide bonds > In linear amides
Systematic name: 2-amino-5-formylamino-6-(5-phospho-D-ribosylamino)pyrimidin-4(3H)-one amidohydrolase
Also called: ArfB

[Reaction]
* 2-amino-5-formylamino-6-(5-phospho-D-ribosylamino)pyrimidin-4(3H)-one + H2O = 2,5-diamino-6-(5-phospho-D-ribosylamino)pyrimidin-4(3H)-one + formate

[Reactions in KEGG]
* 2-Amino-5-formylamino-6-(5-phospho-D-ribosylamino)pyrimidin-4(3H)-one + H2O <=> 2,5-Diamino-6-(5-phospho-D-ribosylamino)pyrimidin-4(3H)-one + Formate (R09374)

[Substrates]
* 2-amino-5-formylamino-6-(5-phospho-D-ribosylamino)pyrimidin-4(3H)-one; H2O

[Products]
* 2,5-diamino-6-(5-phospho-D-ribosylamino)pyrimidin-4(3H)-one; formate

[Pathways]
* Riboflavin metabolism (map00740)
* Metabolic pathways (map01100)

[Comment]
* The enzyme catalyses the second step in archaeal riboflavin and 7,8-didemethyl-8-hydroxy-5-deazariboflavin biosynthesis. The first step is catalysed by EC 3.5.4.29 (GTP cyclohydrolase IIa). The bacterial enzyme, EC 3.5.4.25 (GTP cyclohydrolase II) catalyses both reactions.

[Orthologs]
* 2-amino-5-formylamino-6-ribosylaminopyrimidin-4(3H)-one 5'-monophosphate deformylase (arfB, K14653)

[History]
* EC 3.5.1.102 created 2010, modified 2011

[References]
* Grochowski LL et al. An iron(II) dependent formamide hydrolase catalyzes the second step in the archaeal biosynthetic pathway to riboflavin and 7,8-didemethyl-8-hydroxy-5-deazariboflavin. Biochemistry 48:4181-8 (2009) PMID:19309161
